Galactokinase (gene GALK1, UniProt P51570, HMDBP01379, locus 17q24); also called Galactose kinase

Organism: Homo sapiens
Type: enzyme
EC: 2.7.1.6
General function: Involved in galactokinase activity
Specific function: Major enzyme for galactose metabolism.
Domains: GHMP_kinases_C (PF08544), GHMP_kinases_N (PF00288), GalKase_gal_bdg (PF10509)

Reactions:
reaction R01092 (experimental data)

Associated metabolites:
Galactose 1-phosphate; D-Galactose; Adenosine triphosphate; ADP; beta-D-Galactose

Pathways:
Amino sugar and nucleotide sugar metabolism (map00520); Galactose Metabolism (SMP00043); Galactose metabolism (map00052); Galactosemia (SMP00182); Galactosemia II (GALK) (SMP00495); Galactosemia III (SMP00496); Nucleotide Sugars Metabolism (SMP00010)

Gene Ontology:
Biological process: galactitol metabolic process; small molecule metabolic process; galactose catabolic process
Cellular component: cytosol
Component: intracellular part; cytoplasm; cell part
Function: binding; galactokinase activity; catalytic activity; transferase activity; transferase activity, transferring phosphorus-containing groups; kinase activity; nucleoside binding; purine nucleoside binding; adenyl nucleotide binding; adenyl ribonucleotide binding; atp binding; phosphotransferase activity, alcohol group as acceptor
Molecular function: ATP binding; galactokinase activity; galactose binding
Process: galactose metabolic process; metabolic process; phosphorylation; alcohol metabolic process; phosphorus metabolic process; carbohydrate phosphorylation; hexose metabolic process; monosaccharide metabolic process; small molecule metabolic process; cellular metabolic process; phosphate metabolic process

References:
PMID 14702039, PMID 15489334, PMID 7542884, PMID 7670469, PMID 8908517, PMID 10521295, PMID 10790206, PMID 11231902, PMID 11139256, PMID 12694189, PMID 12942049, PMID 15024738